Network: PERK-ATF4 signaling pathway
KEGG network element N01009, Homo sapiens
Type: Reference

Definition:
EIF2AK3 -> EIF2S1 -> ATF4 => DDIT3

Steps:
(1) EIF2AK3 acts upstream of EIF2S1.
(2) EIF2S1 acts upstream of ATF4.
(3) ATF4 induces expression of DDIT3.

Genes:
  EIF2AK3; eukaryotic translation initiation factor 2 alpha kinase 3 (GeneID 9451)
  EIF2S1; eukaryotic translation initiation factor 2 subunit alpha (GeneID 1965)
  ATF4; activating transcription factor 4 (GeneID 468)
  DDIT3; DNA damage inducible transcript 3 (GeneID 1649)

Network maps:
  Unfolded protein response (nt06534)
  Alzheimer disease (nt06460)
  Parkinson disease (nt06463)
  Amyotrophic lateral sclerosis (nt06464)
  Prion disease (nt06465)
  Pathways of neurodegeneration (nt06466)

Pathways:
  Protein processing in endoplasmic reticulum (hsa04141)

References:
  Walter P and Ron D. The unfolded protein response: from stress pathway to homeostatic regulation. Science 334:1081-6 (2011) doi:10.1126/science.1209038
  Kim I et al. Cell death and endoplasmic reticulum stress: disease relevance and therapeutic opportunities. Nat Rev Drug Discov 7:1013-30 (2008) doi:10.1038/nrd2755
  Deldicque L. Endoplasmic reticulum stress in human skeletal muscle: any contribution to sarcopenia? Front Physiol 4:236 (2013) doi:10.3389/fphys.2013.00236
  Basseri S and Austin RC. Endoplasmic reticulum stress and lipid metabolism: mechanisms and therapeutic potential. Biochem Res Int 2012:841362 (2012) doi:10.1155/2012/841362
